Organism: Homo sapiens

Regulation collected from pathway and interaction resources:
- Binding partners, no direction known: NFKBIL1 [InnateDB, SPIKE; PMID 17353931, 17145710]

Intercellular roles and location: ecm, intracellular

Target: KRT77
Identifier: Q7Z794
Protein name: Keratin, type II cytoskeletal 1b